Organism: Chlamydia trachomatis serovar D (strain ATCC VR-885 / DSM 19411 / UW-3/Cx)

Sub-pathway: D-glyceraldehyde 3-phosphate and glycerone phosphate from D-glucose
Step 2 of 4: Glucose-6-phosphate isomerase, gene pgi (CT_378), UniProt P0CD72, EC 5.3.1.9
  alpha-D-glucose 6-phosphate = beta-D-fructose 6-phosphate [RHEA:11816]
  Location: Cytoplasm
  Function: Catalyzes the reversible isomerization of glucose-6-phosphate to fructose-6-phosphate.
  Evidence for the pathway: by sequence model

Sub-pathway: D-glyceraldehyde 3-phosphate from glycerone phosphate
Step 1 of 1: Triosephosphate isomerase, gene tpiA (CT_328), UniProt O84332, EC 5.3.1.1
  D-glyceraldehyde 3-phosphate = dihydroxyacetone phosphate [RHEA:18585]
  Location: Cytoplasm
  Evidence for the pathway: by sequence model

Sub-pathway: pyruvate from D-glyceraldehyde 3-phosphate
Step 1 of 5: Glyceraldehyde-3-phosphate dehydrogenase, gene gap (CT_505), UniProt P0CE13, EC 1.2.1.12
  D-glyceraldehyde 3-phosphate + phosphate + NAD(+) = (2R)-3-phospho-glyceroyl phosphate + NADH + H(+) [RHEA:10300]
  Location: Cytoplasm
  Function: Catalyzes the oxidative phosphorylation of glyceraldehyde 3-phosphate (G3P) to 1,3-bisphosphoglycerate (BPG) using the cofactor NAD. The first reaction step involves the formation of a hemiacetal intermediate between G3P and a cysteine residue, and this hemiacetal intermediate is then oxidized to a thioester, with concomitant reduction of NAD to NADH. The reduced NADH is then exchanged with the second NAD, and the thioester is attacked by a nucleophilic inorganic phosphate to produce BPG.
  Evidence for the pathway: curator inference
Step 2 of 5: Phosphoglycerate kinase, gene pgk (CT_693), UniProt P0CD78, EC 2.7.2.3
  (2R)-3-phosphoglycerate + ATP = (2R)-3-phospho-glyceroyl phosphate + ADP [RHEA:14801]
  Location: Cytoplasm
Step 3 of 5: 2,3-bisphosphoglycerate-dependent phosphoglycerate mutase, gene gpmA (CT_722), UniProt O84727, EC 5.4.2.11
  (2R)-2-phosphoglycerate = (2R)-3-phosphoglycerate [RHEA:15901]
  Evidence for the pathway: by sequence model
Step 4 of 5: Enolase, gene eno (CT_587), UniProt O84591, EC 4.2.1.11
  (2R)-2-phosphoglycerate = phosphoenolpyruvate + H2O [RHEA:10164]
  Cofactors: Mg(2+)
  Location: Cytoplasm. Secreted. Cell surface
  Function: Catalyzes the reversible conversion of 2-phosphoglycerate (2-PG) into phosphoenolpyruvate (PEP). It is essential for the degradation of carbohydrates via glycolysis.
  Evidence for the pathway: by sequence model
Step 5 of 5: Pyruvate kinase, gene pyk (CT_332), UniProt P0CE21, EC 2.7.1.40
  pyruvate + ATP = phosphoenolpyruvate + ADP + H(+) [RHEA:18157]
  Cofactors: Mg(2+), K(+)

Pathway: glycolysis (carbohydrate degradation) in Chlamydia trachomatis serovar D (strain ATCC VR-885 / DSM 19411 / UW-3/Cx).
